MNXR195758: (S)-norcoclaurine synthase

Reaction: norcoclaurine (MNXM1371123) + H2O (WATER) = dopamine (MNXM205) + (4-hydroxyphenyl)acetaldehyde (MNXM479)
Mass and charge balanced.
Compounds:
- norcoclaurine (MNXM1371123; chebi:58482), C16H18NO3, charge 1, SMILES OC1=CC=C(CC2[NH2+]CCC3=C2C=C(O)C(O)=C3)C=C1
- H2O (WATER; mnx:WATER), H2O, charge 0, SMILES [H]O[H]
- dopamine (MNXM205; chebi:59905), C8H12NO2, charge 1, SMILES [NH3+]CCC1=CC=C(O)C(O)=C1
- (4-hydroxyphenyl)acetaldehyde (MNXM479; chebi:15621), C8H8O2, charge 0, SMILES O=CCC1=CC=C(O)C=C1
EC numbers: 4.2.1.78 (Transferred entry: 3.5.99.14)

The same reaction in each source database:
- ModelSEED rxn27097 ((S)-norcoclaurine synthase; (S)-norlaudanosoline synthase; 4-hydroxyphenylacetaldehyde hydro-lyase (adding dopamine); 4-hydroxyphenylacetaldehyde hydro-lyase [adding dopamine, (S)-norcoclaurine-forming]; S-NORLAUDANOSOLINE-SYNTHASE-RXN.c): Dopamine + 4-Hydroxyphenylacetaldehyde = H2O + Norcoclaurine
